Fbxo3: innate immunity interactions
Curated in InnateDB. Organism: Mus musculus.

- CUL1 interacts with Fbxo3 (physical association). affinity chromatography technology, fibroblast, embryonic fibroblast cell line, PMID 11337588